# Enramycin hydrochloride (JAN)
KEGG drug D09788

Properties
* Source: Streptomyces fungicidicus

Efficacy
* Antibacterial, Cell wall biosynthesis inhibitor

Targets
* UDP-N-acetylglucosamine--N-acetylmuramyl-(pentapeptide) pyrophosphoryl-undecaprenol N-acetylglucosamine transferase

Pathways of the targets
* Peptidoglycan biosynthesis (ko00550)

Class
* Antibacterial
* DG01579  Polypeptide antibiotic

Classification
* Drug groups > Antibacterial > DG01579  Polypeptide antibiotic
* Antimicrobials > Antibacterials > Cell wall biosynthesis inhibitor, other > Other peptidoglycan biosynthesis inhibitor
* Antimicrobials abbreviations > Antibacterials > Cell wall biosynthesis inhibitor, other > Other peptidoglycan biosynthesis inhibitor

Comment
* polypeptide antibiotic

Cross-references
* PubChem: 124490528
